# SLK
Organism: Homo sapiens
Modification: phosphorylation
Protein name: STE20-like serine/threonine-protein kinase

Substrates and sites (the sources may list a subunit or partner of the modifying enzyme):
EZR: Thr567 [PhosphoSite, REACH; PMID 23209304, 28475647]
MSN: Thr558 [PhosphoSite]
RDX: Thr564 [PhosphoSite]
SLK: Thr183 [PhosphoSite, RLIMS-P; PMID 28475647]; Ser189 [PhosphoSite, RLIMS-P; PMID 28475647]
TAOK3: Thr181 [HPRD, KEA, PhosphoSite; PMID 10559204]; Tyr183 [HPRD, KEA; PMID 10559204]